EC 6.1.1.18: glutamine-tRNA ligase (BRENDA) (part 2 of 3)
Reaction: ATP + L-glutamine + tRNAGln = AMP + diphosphate + L-glutaminyl-tRNAGln
Molecular weight in Escherichia coli: structural similarities in glutaminyl-tRNA synthetase and methionyl-tRNA synthetase outside the respective dinucleotide-fold domains [Perona 1991]; 65400-71200 Da (sucrose density gradient sedimentation) [Kern 1980]; 68500 Da (electrophoresis of the native enzyme in polyacrylamide gels of various concentrations) [Kern 1980]; 69000 Da (1 * 69000, SDS-PAGE) [Kern 1980]; primary structure [Hoben 1982]; 64500 Da (1 * 64500, SDS-PAGE) [Hoben 1982]; 64200 Da (1 * 64200, recombinant His6-tagged GlnRS, SDS-PAGE) [Balg 2007]; 64000 Da (1 * 64000) [Rodriguez-Hernandez 2011]
pH optimum in Escherichia coli: 6.2 (ATP-diphosphate exchange) [Kern 1980]; 8.5 (aminoacylation) [Kern 1980]; 7.2 (assay at) [Liu 1998, Hong 1998, Uter 2006, Balg 2007, Saha 2008]; 7 (assay at) [Rath 1998]; 7.5 (assay at) [Bullock 2008]
Temperature optimum in Escherichia coli: 45 °C [Kern 1980]; 37 °C (assay at) [Liu 1998, Hong 1998, Rath 1998, Uter 2006, Balg 2007]; 25 °C (assay at) [Saha 2008]; 22 °C (assay at room temperature) [Bullock 2008]
Thermal stability in Escherichia coli: 40 °C (strain KL301 enzyme is stable, temperature-sensitive mutant enzyme loses about 70% of its activity) [Körner 1974]; several noncognate tRNAs protect the enzyme against thermal inactivation [Seno 1978]
Storage in Escherichia coli: -20°C, 20 mM potassium phosphate, pH 7.5, 50 mM KCl, 1 mM DTT, 50% glycerol, stable for 6 months [Hoben 1985]
Crystal structure in Escherichia coli: 2.8 A resolution [Rould 1989]; structure of the enzyme with its cognate glutaminyl-tRNA and ATP [Rould 1989, Rould 1991]; detailed structural comparison between Met-tRNA synthetase and Gln-tRNA synthetase [Perona 1991]; 2.5 A resolution [Rould 1991]; the entire anticodon loop provides essential sites for glutaminyl tRNA synthetase discrimination among tRNA molecules [Rould 1991]; crystal structure of three misacylating mutants of Escherichia coli glutaminyl-tRNA synthetase complexed with tRNAGln and ATP [Arnez 1996]; cocrystallization of the purified enzyme with tRNAGln and inhibitor QSI, X-ray diffraction structure determination at 2.4 A resolution and analysis [Rath 1998]; crystals of the GlnRS-tRNA(2'H)Gln complex bound to the ATP analog AMPCPP and glutamine are grown by microseeding with crystals of the GlnRS-tRNAGln-ATP ternary complex. Crystals grew in 1-2 weeks by vapor diffusion over a reservoir containing 2 M ammonium sulfate, 10 mM Pipes, pH 7.5, 10 mM MgCl2 and 2 mM DTT [Gruic-Sovulj 2005]; GlnRS-tRNAGln complex, 6.6 mg/ml protein in 10 mM PIPES, pH 7.5, 10 mM MgCl2, and 1.8-5.4 mM tRNA. The tRNA/analog solution is then mixed with equal volumes of a 6.3 mg/ml solution of GlnRS, containing 5mM PIPES, pH 7.0, and 5 mM 2-mercaptoethanol, X-ray diffraction structure determination and analysis at 2.6 A resolution [Bullock 2008]; purified recombinant GlnRS C229R-tRNAGln complex, a protein solution containing 6.3mg/ml GlnRS prepared in 5 mM PIPES, pH 7.0, 5 mM 2-mercaptoethanol, is mixed with the tRNAGln solution, X-ray diffraction structure determination and analysis at 2.6 A resolution [Bullock 2008]; analysis of the crystal structure of GlnRS-tRNAGln complex bound to the glutaminyl adenylate analogue 5'-O-[N-(L-Gln)sulfamoyl] adenosine [Rodriguez-Hernandez 2011]
Cloning in Escherichia coli: expression of His-tagged GlnRS mutants in strain BL21-DE3 [Uter 2006]; expression of the His-tagged chimeric mutant enzyme in Escherichia coli strain BL21(DE3) or the temperature sensitive strain JP1449(DE3) [Saha 2008]; gene glnS, expression of His-tagged wild-type and mutant enzymes in Escherichia coli strain BL21 [Bullock 2008]; the vector pET28a is used, Escherichia coli JP1449DE3 cells are used [Dasgupta 2009]; expressed in Escherichia coli BL21(DE3) cells [Saha 2012]
Purification in Escherichia coli: recombinant His-tagged GlnRS mutants from strain BL21-DE3 by nickel affinity chromatography [Uter 2006]; recombinant His-tagged chimeric mutant enzyme from strain BL21(DE3) or the temperature sensitive strain JP1449(DE3) by nickel affinity chromatography [Saha 2008]; recombinant His-tagged wild-type and mutant enzymes from Escherichia coli strain BL21 [Bullock 2008]; Ni-NTA agarose column chromatography [Saha 2012]
Renaturation in Escherichia coli: urea induces equilibrium denaturation of glutaminyl-tRNA synthetase, existence of a stable intermediate state at around 2 M urea, existence of an induced molten globule state in a large multidomain protein which is separated from the native and the denatured protein by high activation energy barriers [Das 1995]
Names used in Escherichia coli: Glutaminyl-tRNA synthetase [Liu 1998, Bernier 2000, Hong 1998, Mandal 1998, Rath 1998, Uter 2006, Balg 2007, Yamasaki 2007, Sathyapriya 2007, Saha 2008, Rodriguez-Hernandez 2011, Saha 2012, Druart 2017]; GlnRS [Bernier 2000, Hong 1998, Mandal 1998, Rath 1998, Uter 2006, Balg 2007, Yamasaki 2007, Saha 2008, Bullock 2008, Dasgupta 2009, Rodriguez-Hernandez 2011, Saha 2012, Druart 2017]; glutaminyltRNA synthetase [Bullock 2008]; class I glutaminyl-tRNA synthetase [Druart 2017]

Protein in Homo sapiens: studied in [Fett 1991, Wong 2008]; enzyme forms a macromolecular protein complex [Kim 2000]; purified recombinant His-tagged enzyme expressed in Escherichia coli [Ko 2001]; QARS1 (P47897) [Zhang 2014, Kodera 2015, Ognjenovic 2016, Fu 2014]
Natural substrates and products in Homo sapiens: ATP + L-glutamine + tRNAGln -> AMP + diphosphate + L-glutaminyl-tRNAGln [Kim 2000, Ko 2001, Zhang 2014, Ognjenovic 2016]; the enzyme interacts with the apoptosis signal-regulating kinase ASK1, which involves the active sites of the enzymes and inhibits AKS1, the association is mediated and enhanced by glutamine, it is inhibited by Fas ligation, the enzyme inhibits ASK1-induced apoptosis [Ko 2001]
Substrates and products in Homo sapiens: ATP + L-glutamine + tRNAGln -> AMP + diphosphate + L-glutaminyl-tRNAGln [Fett 1991]; ATP + L-glutamine + tRNAGln -> AMP + diphosphate + L-glutaminyl-tRNAGln (tRNA substrate from bovine liver) [Kim 2000]; human GlnRS cannot aminoacylate bacterial tRNAGln from Escherichia coli, but recognition of tRNAGln by human and yeast GlnRSs may be conserved [Ognjenovic 2016]
Cofactors in Homo sapiens: ATP [Kim 2000, Ko 2001, Zhang 2014, Ognjenovic 2016]
Metals and ions in Homo sapiens: Mg2+ (required) [Zhang 2014, Ognjenovic 2016]
KM in Homo sapiens: 0.00053 mM for tRNAGln (recombinant mutant G45V, pH 7.2, 37°C) [Ognjenovic 2016]; 0.0006 mM for tRNAGln (recombinant mutant H175A, pH 7.2, 37°C) [Ognjenovic 2016]; 0.00067 mM for tRNAGln (recombinant wild-type enzyme, pH 7.2, 37°C) [Ognjenovic 2016]; 0.0017 mM for tRNAGln (recombinant mutant Y57H, pH 7.2, 37°C) [Ognjenovic 2016]
kcat in Homo sapiens: 0.002 s-1 for tRNAGln (recombinant mutant Y57H, pH 7.2, 37°C) [Ognjenovic 2016]; 0.0033 s-1 for tRNAGln (recombinant mutant H175A, pH 7.2, 37°C) [Ognjenovic 2016]; 0.0148 s-1 for tRNAGln (recombinant mutant G45V, pH 7.2, 37°C) [Ognjenovic 2016]; 0.203 s-1 for tRNAGln (recombinant wild-type enzyme, pH 7.2, 37°C) [Ognjenovic 2016]
kcat/KM in Homo sapiens: 0.118 mM-1 s-1 for tRNAGln (recombinant mutant Y57H, pH 7.2, 37°C) [Ognjenovic 2016]; 5.55 mM-1 s-1 for tRNAGln (recombinant mutant H175A, pH 7.2, 37°C) [Ognjenovic 2016]; 27.93 mM-1 s-1 for tRNAGln (recombinant mutant G45V, pH 7.2, 37°C) [Ognjenovic 2016]; 302.99 mM-1 s-1 for tRNAGln (recombinant wild-type enzyme, pH 7.2, 37°C) [Ognjenovic 2016]
Specific activity in Homo sapiens: 0.00024-0.00033 µmol/min/mg (recombinant mutant Y57H/R515W enzyme in crude cell extract, pH 7.5, 37°C) [Zhang 2014]; 0.00028 µmol/min/mg (recombinant mutant G45V/R403W enzyme in crude cell extract, pH 7.5, 37°C) [Zhang 2014]; 0.00041 µmol/min/mg (recombinant mutant G45V enzyme in crude cell extract, pH 7.5, 37°C) [Zhang 2014]; 0.00051 µmol/min/mg (recombinant mutant R515W enzyme in crude cell extract, pH 7.5, 37°C) [Zhang 2014]; 0.00058 µmol/min/mg (recombinant mutant Y57H enzyme in crude cell extract, pH 7.5, 37°C) [Zhang 2014]; 0.00079-0.00083 µmol/min/mg (recombinant wild-type enzyme in crude cell extract, pH 7.5, 37°C) [Zhang 2014]
Function in Homo sapiens: malfunction (mutations in QARS, encoding glutaminyl-tRNA synthetase, cause progressive microcephaly, cerebral-cerebellar atrophy, and intractable seizures) [Zhang 2014]; evolution (human GlnRS is a monomeric class I aminoacyl-tRNA synthetase family member) [Ognjenovic 2016]; malfunction (heterozygous mutations in GlnRS cause severe brain disorders. Pathological mutations mapping in the N-terminal domain alter the domain structure, and decrease catalytic activity and stability of GlnRS, whereas missense mutations in the catalytic domain induce misfolding of the enzyme. The reduced catalytic efficiency and a propensity of GlnRS mutants to misfold trigger the disease development) [Ognjenovic 2016]; structure-function analysis, importance of the N-terminal domain for GlnRS function, overview [Ognjenovic 2016]; physiological function (cytosolic glutaminyl-tRNA synthetase (GlnRS) is the singular enzyme responsible for translation of glutamine codons) [Ognjenovic 2016]; in the multisynthetase complex (MSC) subcomplex (RQA1 subcomplex) comprising arginyl-tRNA synthetase (ArgRS), glutaminyl-tRNA synthetase (GlnRS), and the auxiliary factor aminoacyl tRNA synthetase complex-interacting multifunctional protein 1 ((AIMP1)/p43), the N-terminal domain of ArgRS forms a long coiled-coil structure with the N-terminal helix of AIMP1 and anchors the C-terminal core of GlnRS, thereby playing a central role in assembly of the three components. Mutation of AIMP1 destabilizes the N-terminal helix of ArgRS and abrogates its catalytic activity. The MSC complex is comprised of nine different aminoacyl-tRNA synthetases (ARSs) and three accessary proteins. Mutation of the N-terminal helix of ArgRS liberates GlnRS, which is known to control cell death. This ternary RQA1 complex is further anchores to AIMP2/p38 through interaction with AIMP1. Importance of interactions between the N-terminal domains of ArgRS and AIMP1 for the catalytic and noncatalytic activities of ArgRS and for the assembly of the higher-order MSC protein complex. The N-terminal domain of human GlnRS interacts with ArgRS in the MSC, GlnRS is anchored to the complex by the interaction of its C-terminal core with the Hb helix of ArgRS, structure-function analysis, overview. The RQA1 subcomplex also can form a hexameric structure [Fu 2014]
Localisation in Homo sapiens: cytoplasm (mainly) [Zhang 2014]; endoplasmic reticulum [Zhang 2014]; cytosol [Ognjenovic 2016]
Source tissue in Homo sapiens: HeLa cell [Ko 2001]; brain (QARS is widely expressed in fetal human brain during early development) [Zhang 2014]; cerebral cortex [Zhang 2014]; QARS is highly expressed in the developing fetal human cerebral cortex in many cell types [Zhang 2014]; brain [Ognjenovic 2016]
Variants in Homo sapiens: a deletion mutant comprising only the C-terminal catalytic domain is targeted into the multienzyme complex, while a deletion mutant comprising only the N-terminal domain is not [Kim 2000]; G45V (naturally occuring mutation involved in progressive microcephaly, severe seizures in infancy, atrophy of the cerebral cortex and cerebellar vermis, and mild atrophy of the cerebellar hemispheres, the mutation is located in the N-terminal domain required for QARS interaction with proteins in the multisynthetase complex and potentially with glutamine tRNA, the mutant shows an over 10fold reduction in aminoacylation activity, heterozygous mutation) [Zhang 2014]; G45V/R403W (naturally occuring mutation involved in progressive microcephaly, severe seizures in infancy, atrophy of the cerebral cortex and cerebellar vermis, and mild atrophy of the cerebellar hemispheres, the mutant shows a highly reduced aminoacylation activity, heterozygous mutations) [Zhang 2014]; microcephaly and neurodegeneration in two nonconsanguineous families and the identification of QARS mutations, phenotypes, overview [Zhang 2014]; R403W (naturally occuring mutation involved in progressive microcephaly, severe seizures in infancy, atrophy of the cerebral cortex and cerebellar vermis, and mild atrophy of the cerebellar hemispheres, the mutation renders QARS less soluble and disrupts the domain structure and overall folding of QARS, the mutant shows no aminoacylation activity in vitro, heterozygous mutation) [Zhang 2014]; R515W (naturally occuring mutation involved in progressive microcephaly, severe seizures in infancy, atrophy of the cerebral cortex and cerebellar vermis, and mild atrophy of the cerebellar hemispheres, the mutation renders QARS less soluble, the mutation disrupts QARS-RARS (arginyl-tRNA synthetase 1) interaction and disrupts the domain structure and overall folding of QARS, the mutant shows no aminoacylation activity in vitro, heterozygous mutation) [Zhang 2014]; Y57H (naturally occuring mutation involved in progressive microcephaly, severe seizures in infancy, atrophy of the cerebral cortex and cerebellar vermis, and mild atrophy of the cerebellar hemispheres, the mutation is located in the N-terminal domain required for QARS interaction with proteins in the multisynthetase complex and potentially with glutamine tRNA, the mutant shows an over 10fold reduction in aminoacylation activity, heterozygous mutation) [Zhang 2014]; Y57H/R515W (occuring mutation involved in progressive microcephaly, severe seizures in infancy, atrophy of the cerebral cortex and cerebellar vermis, and mild atrophy of the cerebellar hemispheres, the mutant shows a highly reduced aminoacylation activity, heterozygous mutations) [Zhang 2014]
Variants in Homo sapiens: K496stop (naturally occuring mutation involved in early-onset epileptic encephalopathy (EOEE), heterozygous mutation leading to a deletion of part of the catalytic domain and the entire anticodon-binding domain, a loss-of-function mutant) [Kodera 2015]; Y57H (naturally occuring mutation involved in early-onset epileptic encephalopathy (EOEE), heterozygous mutation, a loss-of-function missense mutation) [Kodera 2015]; G45V (naturally occuring mutation involved in development of brain disorder, modestly affects the conformation of the N-terminal domain and the stability of GlnRS, the mutant shows reduced activity compared to the wild-type. Gly45 is in the solvent-flexible loop between helices alpha4 and alpha5) [Ognjenovic 2016]; H175A (the mutant shows reduced activity compared to the wild-type) [Ognjenovic 2016]; generation of truncated mutants DELTAN1 (116-775) with reduced activity compared to the wild-type, and DELTANTD (183-775) with no activity [Ognjenovic 2016]; R403W (inactive mutant, the mutant is bound to GroEL when recombinantly expressed in Escherichi coli suggesting that it is misfolded) [Ognjenovic 2016]; R515W (inactive mutant, the mutant is bound to GroEL when recombinantly expressed in Escherichi coli suggesting that it is misfolded) [Ognjenovic 2016]; Y57H (naturally occuring mutation involved in development of brain disorder, modestly affects the conformation of the N-terminal domain and the stability of GlnRS, the mutant shows reduced activity compared to the wild-type. Tyr57 is in the middle of helix alpha5) [Ognjenovic 2016]
Subunits in Homo sapiens: targeting into the multienzyme complex is mediated by the C-terminal catalytic domain [Kim 2000]; determination of glutamyl/glutaminyl-tRNA synthetase domain sequences in the proteosome of the organism, classification of proteins into homologous groups by determination and validation of Markov clusters of homologous subsequences, MACHOS, for structure-function analysis, method evaluation, overview [Wong 2008]; monomer (the enzyme adopts a boomerang-like shaped structure built of 5 domains, domain organization of the intact enzyme and structure of the functionally important N-terminal domain, modeling of overall structure and domain organization of wild-type, full-length enzyme, structure-function analysis, overview) [Ognjenovic 2016]; in the multisynthetase complex (MSC) subcomplex (RQA1 subcomplex) comprising arginyl-tRNA synthetase (ArgRS), glutaminyl-tRNA synthetase (GlnRS), and the auxiliary factor aminoacyl tRNA synthetase complex-interacting multifunctional protein 1 ((AIMP1)/p43), the N-terminal domain of ArgRS forms a long coiled-coil structure with the N-terminal helix of AIMP1 and anchors the C-terminal core of GlnRS, thereby playing a central role in assembly of the three components. The MSC complex is comprised of nine different aminoacyl-tRNA synthetases (ARSs) and three accessary proteins. This ternary RQA1 complex is further anchores to AIMP2/p38 through interaction with AIMP1. Importance of interactions between the N-terminal domains of ArgRS and AIMP1 for the assembly of the higher-order MSC protein complex. The N-terminal domain of human GlnRS interacts with ArgRS in the MSC, GlnRS is anchored to the complex by the interaction of its C-terminal core with the Hb helix of ArgRS, structure-function analysis, overview. ArgRS, GlnRS, and AIMP1 form a 1:1:1 ternary complex in the asymmetric unit, besides a trimeric, the RQA1 subcomplex also can form a hexameric structure [Fu 2014]
Molecular weight in Homo sapiens: primary structure [Fett 1991]
pH optimum in Homo sapiens: 7.5 (assay at) [Kim 2000, Zhang 2014]; 7.2 (assay at) [Ognjenovic 2016]
Temperature optimum in Homo sapiens: 37 °C (assay at) [Zhang 2014, Ognjenovic 2016]
Thermal stability in Homo sapiens: the melting curves of mutant enzymes G45V and Y57H comprise two peaks indicating that these mutants unfold along a more complex trajectory. The (un)folding events occur at 46.5°C and 52°C in G45V, and at 46°C and 51°C in Y57H [Ognjenovic 2016]; 47.5 °C (melting temperature of the recombinant wild-type enzyme) [Ognjenovic 2016]
Crystal structure in Homo sapiens: purified recombinant His-tagged wild-type and mutant enzymes, sitting drop vapour diffusion method, apo wild-type GlnRS crystallizes from 0.1 M calcium acetate, 0.1 M Tris, pH 6.0, 12.5% w/v PEG 3350, and 60 mM Gly-Gly-Gly, the Y57H mutant crystallizes from 0.1 M ammonium acetate, 0.1 M Bis-Tris, pH 5.5, and 17% w/v PEG 10 000, and the G45V mutant crystallizes from 0.15 M ammonium acetate, 0.1 M Bis-Tris, pH 5.5, 3% w/v PEG 20 000, and 10 mM EDTA, 16°C, X-ray diffraction strutcure determination and analysis at 2.4 A, 3.3 A, and 2.7 A resolution, respectively [Ognjenovic 2016]; purified multisynthetase complex (MSC) subcomplex comprising ArgRS, glutaminyl-tRNA synthetase (GlnRS), and the auxiliary factor aminoacyl tRNA synthetase complex-interacting multifunctional protein 1 (AIMP1)/p43, X-ray diffraction structure determination and analysis [Fu 2014]
Cloning in Homo sapiens: overexpression of various Myc-tagged enzyme mutants in human embryonic kidney 293 cells [Kim 2000]; gene QARS, genotyping, recombinant expression of codon-optimized His-tagged wild-type and mutant enzymes in Escherichia coli [Zhang 2014]; transient expression of the p.Lys496stop mutant in neuroblastoma 2A cells reveals diminished and aberrantly aggregated expression [Kodera 2015]; gene QARS, recombinant expression of His-tagged wild-type and mutant enzymes in Escherichia coli strain Rosetta (DE3)pLysS [Ognjenovic 2016]; recombinant expression of the enzyme in Escherichia coli [Fu 2014]
Purification in Homo sapiens: recombinant His-tagged wild-type and mutant enzymes from Escherichia coli by nickel affinity chromatography and dialysis [Zhang 2014]; recombinant His-tagged wild-type and mutant enzymes from Escherichia coli strain Rosetta (DE3)pLysS by nickel affinity chromatography and gel filtration [Ognjenovic 2016]
Names used in Homo sapiens: Glutaminyl-tRNA synthetase [Kim 2000, Ko 2001, Zhang 2014, Kodera 2015, Ognjenovic 2016, Fu 2014]; QRS [Kim 2000, Ko 2001, Fu 2014]; glutamyl/glutaminyl-tRNA synthetase [Wong 2008]; QARS [Zhang 2014, Kodera 2015]; cytosolic glutaminyl-tRNA synthetase [Ognjenovic 2016]; GlnRS [Ognjenovic 2016, Fu 2014]

Protein in Saccharomyces cerevisiae: full-length and truncated enzyme form lacking the NH2-terminal domain [Ludmerer 1993]; wild-type and mutant enzyme [Mitchell 1984]; studied in [Ludmerer 1985, Rinehart 2005, Wong 2008]; GLN4 (P13188) [Grant 2013, Hadd 2014]
Natural substrates and products in Saccharomyces cerevisiae: ATP + L-glutamine + tRNAGln -> AMP + diphosphate + L-glutaminyl-tRNAGln [Grant 2013, Hadd 2014]
Substrates and products in Saccharomyces cerevisiae: ATP + L-glutamine + tRNAGln -> AMP + diphosphate + L-glutaminyl-tRNAGln [Ludmerer 1993, Mitchell 1984, Ludmerer 1985, Rinehart 2005]; ATP + L-glutamine + tRNAGln -> AMP + diphosphate + L-glutaminyl-tRNAGln (a two-step aminoacylation reaction) [Hadd 2014]
Cofactors in Saccharomyces cerevisiae: ATP [Grant 2013, Hadd 2014]
Metals and ions in Saccharomyces cerevisiae: Mg2+ (required) [Hadd 2014]
KM in Saccharomyces cerevisiae: 0.0017 mM for tRNAGln (full-length enzyme and truncated enzyme) [Ludmerer 1993]; 0.028 mM for Gln (full-length enzyme) [Ludmerer 1993]; 0.038 mM for ATP (full-length enzyme) [Ludmerer 1993]; 0.11 mM for Gln (truncated enzyme) [Ludmerer 1993]; 0.26 mM for ATP (truncated enzyme) [Ludmerer 1993]; steady-state and transient kinetic analysis [Hadd 2014]; 0.00019 mM for tRNAGln (pH and temperature not specified in the publication) [Hadd 2014]; 1.7 mM for L-glutamine (pH and temperature not specified in the publication) [Hadd 2014]
kcat in Saccharomyces cerevisiae: 1.4 s-1 for L-glutamine (pH and temperature not specified in the publication) [Hadd 2014]; 1.4 s-1 for tRNAGln (pH and temperature not specified in the publication) [Hadd 2014]
kcat/KM in Saccharomyces cerevisiae: 0.824 mM-1 s-1 for L-glutamine (pH and temperature not specified in the publication) [Hadd 2014]; 7368.4 mM-1 s-1 for tRNAGln (pH and temperature not specified in the publication) [Hadd 2014]
Function in Saccharomyces cerevisiae: evolution (the enzyme evolved by gene duplication in early eukaryotes from a nondiscriminating glutamyl-tRNAsynthetase (GluRSND, EC 6.1.1.24) that aminoacylates both tRNAGln and tRNAGlu with glutamate. This ancient GluRS also separately differentiated to exclude tRNAGln as a substrate, and the resulting discriminating GluRS and GlnRS further acquired additional protein domains assisting function in cis (the GlnRS N-terminal Yqey domain) or in trans (the Arc1p protein associating with GluRS), evolutionary modeling, detailed overview. These added domains are absent in contemporary bacterial GlnRS and GluRS. The eukaryote-specific protein domains substantially influence amino acid binding, tRNA binding and aminoacylation efficiency, but they play no role in either specific nucleotide readout or discrimination against noncognate tRNA. Eukaryotic tRNAGln and tRNAGlu recognition determinants are found in equivalent positions and aremutually exclusive to a significant degree, with key nucleotides located adjacent to portions of the protein structure that differentiated during the evolution of archaeal nondiscriminating GluRS to GlnRS. The added eukaryotic domains arose in response to distinctive selective pressures associated with the greater complexity of the eukaryotic translational apparatus. GluRS and GlnRS are among just four aaRS families (the others are arginyl-tRNA synthetase and class I LysRS) that require the presence of tRNA for synthesis of the aminoacyl adenylate reaction intermediate. Each cytoplasmic GlxRS-tRNA pair has fully lost the ancestral nondiscriminating activity in the course of coevolution, and the more stringent specificities of Saccharomyces cerevisiae GlnRS and GluRS arise from the conserved catalytic portions of each enzyme) [Hadd 2014]; analysis of the contributions to aminoacylation efficiency made by the N-terminal Yqey domain of Saccharomyces cerevisiae GlnRS. tRNA recognition determinants in the acceptor arm, at the 3'-anticodon position and in the globular core, overview [Hadd 2014]
Localisation in Saccharomyces cerevisiae: cytosol (localization of cytoplasmic GlnRS in mitochondrial Gln-tRNA synthesis) [Rinehart 2005]; mitochondrion (localization of cytoplasmic GlnRS in mitochondrial Gln-tRNA synthesis. Saccharomyces cerevisiae imports the cytosolic pathway for Gln-tRNA synthesis into the mitochondrion) [Rinehart 2005]
Variants in Saccharomyces cerevisiae: truncated enzyme form lacking the NH2-terminal domain, with modest increase in Km value for glutamine and ATP and no difference in kcat for aminoacylation or Km for tRNA [Ludmerer 1993]; mutant enzyme with increased Km for glutamine [Mitchell 1984]
Subunits in Saccharomyces cerevisiae: monomer (1 * 91000, SDS-PAGE) [Ludmerer 1993]; determination of glutamyl/glutaminyl-tRNA synthetase domain sequences in the proteosome of the organism, classification of proteins into homologous groups by determination and validation of Markov clusters of homologous subsequences, MACHOS, for structure-function analysis, method evaluation, overview [Wong 2008]; x * 89100, small-angle X-ray scattering [Grant 2013]; x * 93100, calculated from amino acid sequence [Grant 2013]; Saccharomyces cerevisiae GlnRS contains an N-terminal domain that is conserved in eukaryotic enzymes and is not present in bacterial homologues, The N-terminal domain consists of 187 amino acids organized in two helical subdomains and is followed by an unstructured 26-residue linker that links it with the main catalytic portion of the enzyme, the C-terminal domain, computational modeling [Hadd 2014]
Molecular weight in Saccharomyces cerevisiae: 91000 Da (1 * 91000, SDS-PAGE) [Ludmerer 1993]; 89100 Da (x * 89100, small-angle X-ray scattering) [Grant 2013]; 93100 Da (x * 93100, calculated from amino acid sequence) [Grant 2013]
Crystal structure in Saccharomyces cerevisiae: microbatch-under-oil method, using 50 mM NH4Br, 50 mM KC2H3O2, 100 mM HEPES (pH 7.5), and 20% (w/v) polyethylene glycol 20000 [Grant 2013]
Cloning in Saccharomyces cerevisiae: expressed in Saccharomyces cerevisiae strain BCY123 [Grant 2013]; gene GLN4, phylogenetic analysis [Hadd 2014]
Purification in Saccharomyces cerevisiae: IgG Sepharose column chromatography and Superdex HiLoad 16/60 gel filtration [Grant 2013]
Names used in Saccharomyces cerevisiae: glutamyl/glutaminyl-tRNA synthetase [Wong 2008]; Gln4 [Grant 2013]; GlnRS [Grant 2013, Hadd 2014]; Glutaminyl-tRNA synthetase [Grant 2013, Hadd 2014]

References:
[Rould 1989] Rould, M.A.; Perona, J.J.; Söll, D.; Steitz, T.A. Structure of E. coli glutaminyl-tRNA synthetase complexed with tRNAGln and ATP at 2.8 A resolution (1989), Science, 246, 1135-1142.
[Perona 1991] Perona, J.J.; Rould, M.A.; Steitz, T.A.; Risler, J.L.; Zelwer, C.; Brunie, S. Structural similarities in glutaminyl- and methionyl-tRNA synthetases suggest a common overall orientation of tRNA binding (1991), Proc. Natl. Acad. Sci. USA, 88, 2903-2907.
[Rould 1991] Rould, M.A.; Perona, J.J.; Steitz, T.A. Structural basis of anticodon loop recognition by glutaminyl-tRNA synthetase (1991), Nature, 352, 213-218.
[Ludmerer 1993] Ludmerer, S.W.; Wright, D.J.; Schimmel, P. Purification of glutamine tRNA synthetase from Saccharomyces cerevisiae (1993), J. Biol. Chem., 268, 5519-5523.
[Das 1995] Das, B.K.; Bhattacharyya, T.; Roy, S. Characterization of a urea induced molten globule intermediate state of glutaminyl-tRNA synthetase from Escherichia coli (1995), Biochemistry, 34, 5242-5247.
[Arnez 1996] Arnez, J.G.; Steitz, T.A. Crystal structures of three misacylating mutants of Escherichia coli glutaminyl-tRNA synthetase complexed with tRNAGln and ATP (1996), Biochemistry, 35, 14725-14733.
[Fett 1991] Fett, R.; Knippers, R. The primary structure of human glutaminyl-tRNA synthetase (1991), J. Biol. Chem., 266, 1448-1455.
[Körner 1974] Körner, A.; Magee, B.B.; Liska, B.; Low, K.B.; Adelberg, E.A.; Söll, D. Isolation and partial characterization of a temperature-sensitive Escherichia coli mutant with altered glutaminyl-transfer ribonucleic acid synthetase (1974), J. Bacteriol., 120, 154-158.
[Seno 1978] Seno, T.; Nakamura, A.; Fukuhara, S.; Iwata, K. Interaction of Escherichia coli glutaminyl-tRNA synthetase with noncognate tRNA's (1978), Nucleic Acids Res., 5, 1561-1570.
[Kern 1980] Kern, D.; Potier, S.; Lapointe, J.; Boulanger, Y. The glutaminyl-transfer RNA synthetase of Escherichia coli. Purification, structure and function relationship (1980), Biochim. Biophys. Acta, 607, 65-80.
[Hoben 1982] Hoben, P.; Royal, N.; Cheung, A.; Yamao, F.; Biemann, K.; Söll, D. Escherichia coli glutaminyl-tRNA synthetase. II. Characterization of the glnS gene product (1982), J. Biol. Chem., 257, 11644-11650.
[Mitchell 1984] Mitchell, A.P.; Ludmerer, S.W. Identification of a glutaminyl-tRNA synthetase mutation in Saccharomyces cerevisiae (1984), J. Bacteriol., 158, 530-534.
[Ludmerer 1985] Ludmerer, S.W.; Schimmel, P. Cloning of GLN4: an essential gene that encodes glutaminyl-tRNA synthetase in Saccharomyces cerevisiae (1985), J. Bacteriol., 163, 763-768.
[Hoben 1985] Hoben, P.; Söll, D. Glutaminyl-tRNA synthetase of Escherichia coli (1985), Methods Enzymol., 113, 55-59.
[Liu 1998] Liu, J.; Ibba, M.; Hong, K.W.; Soll, D. The terminal adenosine of tRNA(Gln) mediates tRNA-dependent amino acid recognition by glutaminyl-tRNA synthetase (1998), Biochemistry, 37, 9836-9842.
[Bernier 2000] Bernier, S.; Dubois, D.Y.; Therrien, M.; Lapointe, J.; Chenevert, R. Synthesis of glutaminyl adenylate analogues that are inhibitors of glutaminyl-tRNA synthetase (2000), Bioorg. Med. Chem. Lett., 10, 2441-2444.
[Hong 1998] Hong, K.W.; Ibba, M.; Soll, D. Retracing the evolution of amino acid specificity in glutaminyl-tRNA synthetase (1998), FEBS Lett., 434, 149-154.
[Kim 2000] Kim, T.; Park, S.G.; Kim, J.E.; Seol, W.; Ko, Y.G.; Kim, S. Catalytic peptide of human glutaminyl-tRNA synthetase is essential for its assembly to the aminoacyl-tRNA synthetase complex (2000), J. Biol. Chem., 275, 21768-21772.
[Ko 2001] Ko, Y.G.; Kim, E.Y.; Kim, T.; Park, H.; Park, H.S.; Choi, E.J.; Kim, S. Glutamine-dependent antiapoptotic interaction of human glutaminyl-tRNA synthetase with apoptosis signal-regulating kinase 1 (2001), J. Biol. Chem., 276, 6030-6036.
[Mandal 1998] Mandal, A.K.; Bhattacharyya, A.; Bhattacharyya, S.; Bhattacharyya, T.; Roy, S. A cognate tRNA specific conformational change in glutaminyl-tRNA synthetase and its implication for specificity (1998), Protein Sci., 7, 1046-1051.
[Rath 1998] Rath, V.L.; Silvian, L.F.; Beijer, B.; Sproat, B.S.; Steitz, T.A. How glutaminyl-tRNA synthetase selects glutamine (1998), Structure, 6, 439-449.
[Rinehart 2005] Rinehart, J.; Krett, B.; Rubio, M.A.; Alfonzo, J.D.; Soll, D. Saccharomyces cerevisiae imports the cytosolic pathway for Gln-tRNA synthesis into the mitochondrion (2005), Genes Dev., 19, 583-592.
[Gruic-Sovulj 2005] Gruic-Sovulj, I.; Uter, N.; Bullock, T.; Perona, J.J. tRNA-dependent aminoacyl-adenylate hydrolysis by a nonediting class I aminoacyl-tRNA synthetase (2005), J. Biol. Chem., 280, 23978-23986.
[Uter 2006] Uter, N.T.; Perona, J.J. Active-site assembly in glutaminyl-tRNA synthetase by tRNA-mediated induced fit (2006), Biochemistry, 45, 6858-6865.
[Balg 2007] Balg, C.; Blais, S.P.; Bernier, S.; Huot, J.L.; Couture, M.; Lapointe, J.; Chenevert, R. Synthesis of beta-ketophosphonate analogs of glutamyl and glutaminyl adenylate, and selective inhibition of the corresponding bacterial aminoacyl-tRNA synthetases (2007), Bioorg. Med. Chem., 15, 295-304.
[Yamasaki 2007] Yamasaki, S.; Nakamura, S.; Terada, T.; Shimizu, K. Mechanism of the difference in the binding affinity of E. coli tRNAGln to glutaminyl-tRNA synthetase caused by noninterface nucleotides in variable loop (2007), Biophys. J., 92, 192-200.
[Sathyapriya 2007] Sathyapriya, R.; Vishveshwara, S. Structure networks of E. coli glutaminyl-tRNA synthetase: effects of ligand binding (2007), Proteins, 68, 541-550.
[Saha 2008] Saha, R.; Dasgupta, S.; Basu, G.; Roy, S. A chimeric glutamyl: glutaminyl-tRNA synthetase: implications for evolution (2008), Biochem. J., 15, 449-455.
[Wong 2008] Wong, S.; Ragan, M.A. MACHOS: Markov clusters of homologous subsequences (2008), Bioinformatics, 24, i77-i85.
[Bullock 2008] Bullock, T.L.; Rodriguez-Hernandez, A.; Corigliano, E.M.; Perona, J.J. A rationally engineered misacylating aminoacyl-tRNA synthetase (2008), Proc. Natl. Acad. Sci. USA, 105, 7428-7433.
[Dasgupta 2009] Dasgupta, S.; Saha, R.; Dey, C.; Banerjee, R.; Roy, S.; Basu, G. The role of the catalytic domain of E. coli GluRS in tRNAGln discrimination (2009), FEBS Lett., 583, 2114-2120.
[Rodriguez-Hernandez 2011] Rodriguez-Hernandez, A.; Perona, J.J. Heat maps for intramolecular communication in an RNP enzyme encoding glutamine (2011), Structure, 19, 386-396.
[Saha 2012] Saha, R.; Dasgupta, S.; Banerjee, R.; Mitra-Bhattacharyya, A.; Soell, D.; Basu, G.; Roy, S. A functional loop spanning distant domains of glutaminyl-tRNA synthetase also stabilizes a molten globule state (2012), Biochemistry, 51, 4429-4437.
[Grant 2013] Grant, T.D.; Luft, J.R.; Wolfley, J.R.; Snell, M.E.; Tsuruta, H.; Corretore, S.; Quartley, E.; Phizicky, E.M.; Grayhack, E.J.; Snell, E.H. The structure of yeast glutaminyl-tRNA synthetase and modeling of its interaction with tRNA (2013), J. Mol. Biol., 425, 2480-2493.
[Zhang 2014] Zhang, X.; Ling, J.; Barcia, G.; Jing, L.; Wu, J.; Barry, B.J.; Mochida, G.H.; Hill, R.S.; Weimer, J.M.; Stein, Q.; Poduri, A.; Partlow, J.N.; Ville, D.; Dulac, O.; Yu, T.W.; Lam, A.T.; Servattalab, S.; Rodriguez, J.; Boddaert, N.; Munnich, A.; Colleaux, L.; Zon, L.I.; Soell, D.; Walsh, C.A.; Nabbout, R. Mutations in QARS, encoding glutaminyl-tRNA synthetase, cause progressive microcephaly, cerebral-cerebellar atrophy, and intractable seizures (2014), Am. J. Hum. Genet., 94, 547-558 .
[Kodera 2015] Kodera, H.; Osaka, H.; Iai, M.; Aida, N.; Yamashita, A.; Tsurusaki, Y.; Nakashima, M.; Miyake, N.; Saitsu, H.; Matsumoto, N. Mutations in the glutaminyl-tRNA synthetase gene cause early-onset epileptic encephalopathy (2015), J. Hum. Genet., 60, 97-101 .
[Hadd 2014] Hadd, A.; Perona, J.J. Coevolution of specificity determinants in eukaryotic glutamyl- and glutaminyl-tRNA synthetases (2014), J. Mol. Biol., 426, 3619-3633 .
[Druart 2017] Druart, K.; Guennec, M.L.; Palmai, Z.; Simonson, T. Probing the stereospecificity of tyrosyl- and glutaminyl-tRNA synthetase with molecular dynamics (2017), J. Mol. Graph. Model., 71, 192-199 .
[Ognjenovic 2016] Ognjenovic, J.; Wu, J.; Matthies, D.; Baxa, U.; Subramaniam, S.; Ling, J.; Simonovic, M. The crystal structure of human GlnRS provides basis for the development of neurological disorders (2016), Nucleic Acids Res., 44, 3420-3431 .
[Fu 2014] Fu, Y.; Kim, Y.; Jin, K.S.; Kim, H.S.; Kim, J.H.; Wang, D.; Park, M.; Jo, C.H.; Kwon, N.H.; Kim, D.; Kim, M.H.; Jeon, Y.H.; Hwang, K.Y.; Kim, S.; Cho, Y. Structure of the ArgRS-GlnRS-AIMP1 complex and its implications for mammalian translation (2014), Proc. Natl. Acad. Sci. USA, 111, 15084-15089 .